Target: BAIAP2L1
Organism: Homo sapiens
Identifier: Q9UHR4
Protein name: BAR/IMD domain-containing adapter protein 2-like 1

Regulation collected from pathway and interaction resources:
- CHEK2 (Serine/threonine-protein kinase Chk2) acts on BAIAP2L1 [PhosphoSite, REACH, Sparser; PMID 28647685]
- SRC (Proto-oncogene tyrosine-protein kinase Src) activates BAIAP2L1 [PhosphoSite, RLIMS-P, SIGNOR, iPTMnet; PMID 21840312]
- AR (Androgen receptor) regulates transcription of BAIAP2L1 [HTRIdb; PMID 20610535]
- Phosphorylation at Tyr37 by SRC [PhosphoSite, SIGNOR; PMID 21840312]
- Phosphorylation at Tyr156 by SRC [PhosphoSite, SIGNOR; PMID 21840312]
- Phosphorylation at Tyr163 by SRC [PhosphoSite, RLIMS-P, SIGNOR; PMID 21840312]
- Phosphorylation at Tyr274 by SRC [PhosphoSite, SIGNOR; PMID 21840312]
- Phosphorylation at Tyr293 by SRC [PhosphoSite, SIGNOR; PMID 21840312]
- Phosphorylation at Ser331 by CHEK2 [PhosphoSite, REACH, Sparser; PMID 28647685]
- Phosphorylation at Tyr439 by SRC [PhosphoSite, SIGNOR; PMID 21840312]
- Binding partners, no direction known: BAIAP2 [HINT, HuRI, IntAct; PMID 26496610, 33961781, 35271311]; EPS8 [DIP, HINT, IntAct; PMID 21098279, 22921828]

Intercellular roles and location: intracellular
NetPath pathways: Epidermal growth factor receptor (EGFR)